MNXR96741: Citrate transport in via Mn complex

Reaction: PMF (MNXM01) [side 1] + citrate (MNXM1107752) [side 1] + Mn(2+) (MNXM2255) [side 1] = PMF (MNXM01) [side 2] + citrate (MNXM1107752) [side 2] + Mn(2+) (MNXM2255) [side 2]
Mass and charge balanced. Transport between compartments.
Compounds:
- PMF (MNXM01; mnx:PMF), H, charge 1, SMILES [H+]
- citrate (MNXM1107752; chebi:16947), C6H5O7, charge -3, SMILES O=C([O-])CC(O)(CC(=O)[O-])C(=O)[O-]
- Mn(2+) (MNXM2255; chebi:29035), Mn, charge 2, SMILES [Mn+2]

The same reaction in each source database:
- BiGG CITt11 (Citrate transport in via Mn complex): Citrate [cytosol] + H+ [cytosol] + Manganese [cytosol] = Citrate [extracellular] + H+ [extracellular] + Manganese [extracellular]
- ModelSEED rxn05520 (citrate transport in via Mn complex; CITt11): Mn2+ [outside] + H+ [outside] + Citrate [outside] = Mn2+ [inside] + H+ [inside] + Citrate [inside]
- VMH CITt11pp: h [periplasm] + Citrate [periplasm] + Mn2+ [periplasm] => h [cytosol] + Citrate [cytosol] + Mn2+ [cytosol]
